Signaling by adrenaline mediated by ADRA2B receptor via G-alpha-o (inhibitory) (Human)
GO-CAM causal activity model. Organism: Homo sapiens.
Gene products: ADCY6, ADRA2B, GNAO1

Activities:
1. alpha2-adrenergic receptor activity, enabled by ADRA2B [mutant phenotype: PMID 11056163]
   input: GNAO1 [PMID 32152538]
   occurs in: plasma membrane [PMID 29069590]
   part of: adenylate cyclase-inhibiting adrenergic receptor signaling pathway [PMID 11056163]
   small-molecule activator (+): (R)-adrenaline(1+)
   directly positively regulates (+) step 2 (GNAO1 G protein activity) [direct assay: PMID 37963465]
2. G protein activity, enabled by GNAO1 [sequence similarity: GO_REF:0000024]
   occurs in: cytoplasmic side of plasma membrane [PMID 33408414]
   part of: adenylate cyclase-inhibiting G protein-coupled receptor signaling pathway [PMID 29925951]
   directly negatively regulates (-) step 3 (ADCY6 adenylate cyclase activity) [sequence similarity: GO_REF:0000024]
3. adenylate cyclase activity, enabled by ADCY6 [direct assay: PMID 17916776, PMID 23842570]
   output: 3',5'-cyclic AMP [PMID 17916776, PMID 23842570]
   part of: adenylate cyclase-inhibiting G protein-coupled receptor signaling pathway [GO_REF:0000024]